Resistance against toxic metals/ based on similarity

Organism: Bacillus subtilis 168
Source: SubtiWiki functional category

Parent categories: Lifestyles > Coping with stress

Genes and their functions:
- ycbR (BSU_02610): unknown
- yceC (BSU_02890): unknown
   localization: cytoplasm (according to Swiss-Prot)
- yceD (BSU_02900): required for survival of ethanol stress
   localization: membrane associated [PMID 18763711]
- yceE (BSU_02910): required for survival of ethanol stress and at low temperatures
   modification: phosphorylated on Arg-10 [PMID 22517742]
- yusI (BSU_32810): unknown
   reaction: binds to RNA base DNA lesions [PMID 37250769]
- ywrK (BSU_36030): unknown
   localization: cell membrane (according to UniProt)
